TRPP1
Class: voltage-gated ion channel
Family: Transient Receptor Potential channels (TRP)
Genes: human PKD2; mouse Pkd2; rat Pkd2

Ligands:
Ca2+ (activator; pEC50 6.0; human; PMID 11854751)
Cd2+ (channel blocker; human; PMID 16396967)
Ni2+ (channel blocker; human; PMID 16396967)
SKF96365 (channel blocker; human; PMID 16396967)